General scheme of the alkane metabolic pathway according to refs
A GC-MS Chemotaxonomic Study on Lipophilic Compounds in the Bark of S. aucuparia subsp. sibirica Trees from the Population Growing in Akademgorodok, Novosibirsk (Russia). Asya R. Vasilieva, et al. Metabolites. 2023 Jun;13(6). PMC10301433, F5

The general scheme of the alkane metabolic pathway according to refs. [25,28]. The enzymes participating in biosynthesis reactions are red, and metabolic pathways from the KEGG database are indicated in blue [25]
